Data on one enzyme class from the literature (BRENDA)
Reaction: L-proline betaine = D-proline betaine

Kumar, R.; Zhao, S.; Vetting, M.W.; Wood, B.M.; Sakai, A.; Cho, K.; Solbiati, J.; Almo, S.C.; Sweedler, J.V.; Jacobson, M.P.; Gerlt, J.A.; Cronan, J.E. Prediction and biochemical demonstration of a catabolic pathway for the osmoprotectant proline betaine (2014), mBio, 5, e00933.
Organisms: Paracoccus denitrificans, Paracoccus denitrificans Pd 1222
Crystal structure: 2.0 A crystal structure of unliganded HpbD and the 1.6 A and 1.7 A structures of the complexes of HpbD with L-proline betaine and with cis4-hydroxyprolinebetaine, respectively [Paracoccus denitrificans]

Zhao, S.; Kumar, R.; Sakai, A.; Vetting, M.W.; Wood, B.M.; Brown, S.; Bonanno, J.B.; Hillerich, B.S.; Seidel, R.D.; Babbitt, P.C.; Almo, S.C.; Sweedler, J.V.; Gerlt, J.A.; Cronan, J.E.; Jacobson, M.P. Discovery of new enzymes and metabolic pathways by using structure and genome context (2013), Nature, 502, 698-702.
Organisms: Salipiger bermudensis, Salipiger bermudensis JCM 13377
Natural substrates and products: L-proline betaine -> D-proline betaine [Salipiger bermudensis, Salipiger bermudensis JCM 13377]; the enzyme catalyzes 2-epimerization of trans-4-hydroxy-L-proline betaine and cis-4-hydroxy-D-proline betaine [Salipiger bermudensis, Salipiger bermudensis JCM 13377]; trans-4-hydroxy-L-proline betaine -> cis-4-hydroxy-D-proline betaine [Salipiger bermudensis, Salipiger bermudensis JCM 13377]
KM: 8 mM for L-proline betaine (pH not specified in the publication, temperature not specified in the publication) [Salipiger bermudensis]; 42 mM for trans-4-hydroxy-L-proline betaine (pH not specified in the publication, temperature not specified in the publication) [Salipiger bermudensis]
kcat: 5.3 s-1 for L-proline betaine (pH not specified in the publication, temperature not specified in the publication) [Salipiger bermudensis]; 330 s-1 for trans-4-hydroxy-L-proline betaine (pH not specified in the publication, temperature not specified in the publication) [Salipiger bermudensis]
kcat/KM: 0.7 mM-1 s-1 for L-proline betaine (pH not specified in the publication, temperature not specified in the publication) [Salipiger bermudensis]; 7.8 mM-1 s-1 for trans-4-hydroxy-L-proline betaine (pH not specified in the publication, temperature not specified in the publication) [Salipiger bermudensis]
Crystal structure: structure of apo protein and modeling of ligands [Salipiger bermudensis]

Enzyme: EC 5.1.1.22: 4-hydroxyproline betaine 2-epimerase.
Class: Isomerases > Racemases and epimerases > Acting on amino acids and derivatives
Synonyms: (4R)-4-hydroxyproline betaine 2-epimerase, hpbD, Hyp-B 2-epimerase
MetaCyc pathways: proline betaine degradation I
Kumar 2014, Protein: hpbD (A1B198) [Paracoccus denitrificans, Paracoccus denitrificans Pd 1222]
Kumar 2014, Names used: hpbD [Paracoccus denitrificans]
Zhao 2013, Protein: hpbD (Q0FPQ4) [Salipiger bermudensis, Salipiger bermudensis JCM 13377]
Zhao 2013, Names used: hpbD [Salipiger bermudensis]